anthranilate-CoA ligase
KEGG ortholog K18000
Symbol: pqsA
EC: 6.2.1.32

[Reactions catalysed]
* ATP + Anthranilate + CoA <=> AMP + Diphosphate + Anthraniloyl-CoA (R00982)

[Pathways]
* Phenazine biosynthesis (map00405)
* Metabolic pathways (map01100)
* Biosynthesis of secondary metabolites (map01110)
* Quorum sensing (map02024)
* Biofilm formation - Pseudomonas aeruginosa (map02025)

[Modules]
* PQS (Pseudomonas quinolone signal) biosynthesis, anthranilate (+ octanoyl-CoA) => HHQ => PQS (M01065)

[Functional classification]
* Enzymes > 6. Ligases > 6.2  Forming carbon-sulfur bonds > 6.2.1  Acid-thiol ligases > 6.2.1.32  anthranilate---CoA ligase

[Genes in model organisms]
* Pseudomonas aeruginosa PAO1: pqsA

[Cross-references]
* COG: COG0365
* GO: 0018860

[References]
* Zhang YM et al. PqsD is responsible for the synthesis of 2,4-dihydroxyquinoline, an extracellular metabolite produced by Pseudomonas aeruginosa. J Biol Chem 283:28788-94 (2008) doi:10.1074/jbc.M804555200
